MNXR134991: b-Methyl-D-Glucoside transport in via proton symport

Reaction: PMF (MNXM01) [side 1] + methyl beta-D-glucopyranoside (MNXM731029) [side 1] = PMF (MNXM01) [side 2] + methyl beta-D-glucopyranoside (MNXM731029) [side 2]
Mass and charge balanced. Transport between compartments.
Compounds:
- PMF (MNXM01; mnx:PMF), H, charge 1, SMILES [H+]
- methyl beta-D-glucopyranoside (MNXM731029; chebi:320055), C7H14O6, charge 0, SMILES CO[C@@H]1O[C@H](CO)[C@@H](O)[C@H](O)[C@H]1O

The same reaction in each source database:
- ModelSEED rxn05701 (b-Methyl-D-Glucoside transport in via proton symport): H+ [outside] + b-Methyl-D-Glucoside [outside] = H+ [inside] + b-Methyl-D-Glucoside [inside]
